A compound

Properties:
- Formula: C6H11O9P
- Exact mass: 258.0141
- Mol weight: 258.12

Reactions:
- this compound <=> Pyruvate + D-Glyceraldehyde 3-phosphate (R01064, EC 4.1.2.21, 4.1.2.55)
- ATP + 2-Dehydro-3-deoxy-D-galactonate <=> ADP + this compound (R03387, EC 2.7.1.178, 2.7.1.58)

Pathways:
- Galactose metabolism (map00052)
- Metabolic pathways (map01100)

Modules:
- Galactonate degradation, De Ley-Doudoroff pathway, galactonate => glycerate-3P (M00552)
- Semi-phosphorylative Entner-Doudoroff pathway, gluconate/galactonate => glycerate-3P (M00633)

This compound is 2-Dehydro-3-deoxy-6-phospho-D-galactonate.
KEGG compound C01286
Also called: 2-Dehydro-3-deoxy-D-galactonate 6-phosphate

Cross-references:
- PubChem: 4505
- ChEBI: 17860
- PDB-CCD: KDP[PDBj]
- J-GLOBAL: J1.013.608C
